Compound: (+)-6a-Hydroxymaackiain
KEGG compound C16230

Properties:
- Formula: C16H12O6
- Exact mass: 300.0634
- Mol weight: 300.26

Reactions:
- (+)-Maackiain <=> (+)-6a-Hydroxymaackiain (R07749)
- (+)-6a-Hydroxymaackiain + S-Adenosyl-L-methionine <=> Pisatin + S-Adenosyl-L-homocysteine (R07750, EC 2.1.1.270)

Pathways:
- Isoflavonoid biosynthesis (map00943)
- Biosynthesis of secondary metabolites (map01110)

Classification:
- Lipids > PK  Polyketides > PK12 Flavonoids > PK1207 Pterocarpans
- Phytochemical compounds > Flavonoids > Isoflavonoids > Pterocarpans

Cross-references:
- PubChem: 47205538
- KNApSAcK: C00009677
- PDB-CCD: HMK[PDBj]
- NIKKAJI: J893.901B
